Plastid glycolysis

Organism: Oryza sativa
Source: Plant Reactome R-OSA-1119424; GO: glycolytic process (GO:0006096)

Data source: RiceCyc glycolysis I
Glycolysis in chloroplasts in the dark and in nonphotosynthetic plastids enables the breakdown of starch and the generation carbon skeletons, reducing equivalents, and ATP for biosynthetic pathways (Plaxton 1996; Ferrie et al. 2004).
PMID: 15134745, 15012287

Part of: Carbohydrate metabolism

Steps in order:

Reaction 1: alpha-D-glucose + ATP => alpha-D-glucose 6-phosphate + ADP [plastid]
Glc + ATP -> Glc6P + ADP
Compartment: plastid stroma
Catalysed by: HXK4, hexokinase activity (EC 2.7.1.1)
Hexokinase 4 (HXK4) catalyze the reaction of plastid alpha-D-glucose and ATP to form alpha-D-glucose 6-phosphate and ADP. Ten rice hexokinase isozymes have been identified in complementation studies with hexokinase-deficient mutant yeast strains. One of these, HXK4, has been localized to plastids (Cho et al. 2006).
Where:
  Glc = alpha-D-glucose
  Glc6P = alpha-D-glucose 6-phosphate(2-)
PMID: 16552590
Next: step 2

Reaction 2: alpha-D-glucose 6-phosphate <=> fructose-6-phosphate [plastid]
Glc6P -> Fru(6)P
Compartment: plastid stroma
Catalysed by: glucose-6-phosphate isomerase, glucose-6-phosphate isomerase activity (EC 5.3.1.9)
Glucose 6-phosphate isomerase catalyzes the reversible interconversion of alpha-D-glucose 6-phosphate and fructose-6-phosphate. No gene has been identified in either rice or Arabidopsis thaliana that encodes an isoform of glucose-6-phosphate isomerase localized to plastids. Nevertheless, biochemical studies of embryos of Brassica napus, a species closely related to Arabidopsis, have demonstrated the existence of enzymatic activity in both cytosol and plastids (Eastman and Rawsthorne 2000), and on that basis this reaction has been annotated.
Where:
  Fru(6)P = D-fructofuranose 6-phosphate(2-)
PMID: 10712540
Next: step 3

Reaction 3: D-fructose-6-phosphate + ATP => D-fructose 1,6-bisphosphate + ADP [plastid]
Fru(6)P + ATP -> D-Fructose 1,6-bisphosphate + ADP
Compartment: plastid stroma
Catalysed by: candidate plastid fructose 6-phosphate 1-phosphotransferase (LOC_OS08G25720.1), 6-phosphofructokinase activity (EC 2.7.1.11)
Plastid ATP-dependent phosphofructokinase catalyzes the physiologically irreversible reaction of D-fructose-6-phosphate and ATP to form D-fructose 1,6-bisphosphate and ADP. No rice enzyme with these properties has been characterized biochemically, but Os08g0345700 has been identified as a candidate plastid phosphofructokinase on the basis of its sequence similarity to the Arabidopsis thaliana PFK4 enzyme (Mustroph et al. 2007).
Where:
  D-Fructose 1,6-bisphosphate = beta-D-fructofuranose 1,6-bisphosphate(4-)
PMID: 17485088
Next: step 4

Reaction 4: Fructose 1,6-bisphosphate <=> dihydroxyacetone phosphate + glyceraldehyde 3-phosphate [plastid]
D-Fructose 1,6-bisphosphate -> DHAP + GA3P
Compartment: plastid stroma
Catalysed by: FBA1 (LOC_OS11G07020.1), fructose-bisphosphate aldolase activity (EC 4.1.2.13)
Plastid fructose-bisphosphate aldolase atalyzes the reversible reaction of fructose 1,6-bisphosphate to form dihydroxyacetone phosphate and glyceraldehyde 3-phosphate. The rice protein annotated with plastid fructose-bisphosphate aldolase activity was identifed in a high-thoughput survey of rice leaf proteins but not characterized as to enzymatic activity or subcellular location (Nozu et al. 2006). These properties are inferred from the ones of its Arabidopsis thaliana orthologue (Ytterberg et al. 2006).
Where:
  DHAP = glycerone phosphate(2-)
  GA3P = D-glyceraldehyde 3-phosphate(2-)
PMID: 16758443, 16461379
Next: step 5

Reaction 5: dihydroxyacetone phosphate <=> D-glyceraldehyde 3-phosphate [plastid]
DHAP -> GA3P
Compartment: plastid stroma
Catalysed by: triosephosphate isomerase (LOC_OS09G36450.1) (Os09g0535000), triose-phosphate isomerase activity (EC 5.3.1.1)
Plastid triose-phosphate isomerase catalyzes the reversible interconversion of dihydroxyacetone phosphate and D-glyceraldehyde 3-phosphate. The rice protein annotated here has not been studied experimentally - its properties are inferred from those of its Arabidopsis thaliana orthologue.
Next: step 6

Reaction 6: D-glyceraldehyde 3-phosphate + NADP+ + orthophosphate <=> 1,3-bisphospho-D-glycerate + NADPH + H+ [plastid]
GA3P + NADP+ + Pi -> 1,3-Bisphospho-D-glycerate + NADPH + H+
Compartment: plastid stroma
Catalysed by: GAPDH complex, glyceraldehyde-3-phosphate dehydrogenase (NADP+) (phosphorylating) activity (EC 1.2.1.13)
Plastid glyceraldehyde 3-phosphate dehydrogenase (phosphorylating) catalyzes the reversible reaction of D-glyceraldehyde 3-phosphate, NAD+, and orthophosphate to form 1,3-bisphospho-D-glycerate and NADPH + H+. The rice proteins annotated here have not been studied experimentally - their association into a complex, plastid localization, and catalytic activity are inferred from the properties of their Arabidopsis thaliana orthologues.
Where:
  1,3-Bisphospho-D-glycerate = 3-phosphonato-D-glyceroyl phosphate(4-)
  GAPDH complex = complex of 2 GAPA (LOC_OS04G38600.1) (Os04g0459500), 2 GAPB (LOC_Os03g03720) (Os03g0129300)
Next: step 7

Reaction 7: 1,3-bisphospho-D-glycerate + ADP <=> 3-phosphoglycerate + ATP [plastid]
1,3-Bisphospho-D-glycerate + ADP -> 3PG + ATP
Compartment: plastid stroma
Catalysed by: phosphoglycerate kinase, phosphoglycerate kinase activity (EC 2.7.2.3)
Plastid phosphoglycerate kinase catalyzes the reversible reaction of 1,3-bisphospho-D-glycerate and ADP to form 3-phosphoglycerate and ATP. No rice plastid phosphoglycerate kinases has been identified from sequence analysis. Nevertheless, biochemical studies of embryos of Brassica napus, a species closely related to Arabidopsis, have demonstrated the existence of enzymatic activity in both cytosol and plastids (Eastman and Rawsthorne 2000), and on that basis this reaction has been annotated.
Where:
  3PG = 3-phosphonato-D-glycerate(3-)
PMID: 10712540
Next: step 8

Reaction 8: 3-phospho-D-glycerate <=> 2-phospho-D-glycerate [plastid]
3PG -> 2PG
Compartment: plastid stroma
Catalysed by: phosphoglycerate mutase, phosphoglycerate mutase activity (EC 5.4.2.11, 5.4.2.12)
Plastid phosphoglycerate mutase catalyzes the reversible interconversion of 3-phospho-D-glycerate and 2-phospho-D-glycerate. No gene has been identified in either rice or Arabidopsis thaliana that encodes an isoform of phosphoglycerate mutase localized to plastids. Nevertheless, biochemical studies of embryos of Brassica napus, a species closely related to Arabidopsis, have demonstrated the existence of enzymatic activity in both cytosol and plastids (Eastman and Rawsthorne 2000), and on that basis this reaction has been annotated.
Where:
  2PG = 2-phosphonato-D-glycerate(3-)
PMID: 10712540
Next: step 9

Reaction 9: 2-phospho-D-glycerate <=> phosphoenolpyruvate + H2O [plastid]
2PG -> PEP + H2O
Compartment: plastid stroma
Catalysed by: enolase, phosphopyruvate hydratase activity (EC 4.2.1.11)
Plastid enolase catalyzes the reversible reaction of 2-phospho-D-glycerate to form phosphoenolpyruvate and H2O. The rice proteins annotated here have not been studied experimentally - their properties are inferred from those of their Arabidopsis thaliana orthologue.
Where:
  PEP = phosphonatoenolpyruvate
  enolase = any of enolase-like 1 (LOC4346906), enolase-like 2 (OsJ_29149)
Next: step 10

Reaction 10: phosphoenolpyruvate + ADP => pyruvate + ATP [plastid]
PEP + ADP -> PYR + ATP
Compartment: plastid stroma
Catalysed by: pyruvate kinase complex, pyruvate kinase activity (EC 2.7.1.40)
Plastid pyruvate kinase catalyzes the physiologically irreversible reaction of phosphoenolpyruvate and ADP to form pyruvate and ATP. Based on experimental studies of the orthologous Arabidopsis thaliana plastid proteins (Andre et al. 2007; Baud et al. 2007), the active form of the rice enzyme is inferred to be a complex of four molecules of PFK-ALPHA protein and four of PFK-BETA protein.
Where:
  PYR = pyruvate
  pyruvate kinase complex = complex of 4 pyruvate kinase alpha (LOC_OS07G08340.1), pyruvate kinase beta
  pyruvate kinase beta = any of pyruvate kinase beta 1 (LOC_OS10G42100.1), pyruvate kinase beta 2 (LOC_Os10g42110) (Os10g0571300)
PMID: 17557808, 17892448

Participating genes (11): HXK4, LOC4346906, LOC_OS07G08340.1, LOC_OS08G25720.1, LOC_OS10G42100.1, LOC_OS11G07020.1, Os03g0129300, Os04g0459500, Os09g0535000, Os10g0571300, OsJ_29149